Molecular mechanism(s) regulating human Beta-cell proliferation
How, When, and Where Do Human β-Cells Regenerate?. Giorgio Basile, et al. Curr Diab Rep. ;19(8):48-48. PMC6986204, F2

Molecular mechanism(s) regulating human β-cell proliferation. The nuclear factor kappa-B (NFκB) is retained in the cytosol and its function is repressed by inhibitor of nuclear factor kappa-B kinase subunit epsilon (IKK-ε). WS6 blocks IKK-ε inhibition on NFκB, which can translocate into the nucleus and promote cell growth. TGF-β pathway impacts β-cell proliferation via the activation of SMAD3. SB431542, a TGF-βR inhibitor, promotes cell growth by preventing SMAD3 activation. Insulin receptor (IR)/insulin-like growth factor (IGF1R) and glucagon-like peptide 1 receptor (GLP-1R) signaling pathways trigger β-cell regeneration via modulating PI3K-AKT axis, resulting in the inhibition of glycogen synthase kinase-3β (GSK3β) activity. In addition, inactivation of GSK3β is also obtained by treatments with GNF7156 and GNF4877, GSK3β inhibitors, or osteoprotegerin (OPG) or denosumab. In particular, OPG and denosumab act as mimics of receptor activator of nuclear factor kappa-B ligand (RANKL), preventing its interaction with receptor activator of nuclear factor kappa-B (RANK) and avoiding the activation of the extrinsic apoptotic pathways. Moreover, the hepatokine SerpinB1 and the elastase inhibitor sivelestat stimulate human β-cell proliferation increasing the phosphorylation levels of mitogen-activated protein kinase 3 (MAPK3), protein kinase cAMP-dependent type II regulatory subunit beta (PRKAR2B) and GSK3β, likely following inhibition of proteases as elastase, cathepsin G, or proteinase 3. These effects might involve the protease-activated receptor (PARs) signaling, but such a hypothesis requires further investigations (dotted lines and arrows). The dual-specificity tyrosine-regulated kinase-1a (DYRK1A) represses β-cell proliferation by phosphorylating and retaining into the cytosol the nuclear factor of activated T cells (NFAT). The inhibition of DYRK1A, using small molecules as harmine or 5-iodotubercidin (5-IT), results in the decrease of the phosphorylation state of NFAT, which translocate into the nucleus and activate the mitogenic pathways in human β-cells

Candidate Homo sapiens genes, from OCR of the figure and alias matching: IGF1, IRS1, IGF1R, GSK3B, SMAD3, SERPINB1, DYRK1A, PRKAR2B
